HypR - Burkholderia
Burkholderia, RegPrecise 3

Biological process: Proline and 4-hydrohyproline utilization
Effector: Proline
Regulator family: GntR/Others
Regulator type: Transcription factor
Regulation mode: activator (repressor)
Genomes: Burkholderia vietnamiensis G4 (2 genes); Burkholderia cepacia AMMD (2 genes); Burkholderia glumae BGR1 (1 genes)
Most common sites: ATTGTATAAAAT, ATCGTAGAAAAT, ATTGTAGAAAAT, ATTGTATACAAT

Regulated gene orthologs, most conserved first:
- hypD (1-pyrroline-4-hydroxy-2-carboxylate deaminase (EC 3.5.4.22) # predicted): 3 of 3 genomes (Bcep1808_6576, Bamb_6107, bglu_2g02840)
- hypR (Predicted regulator for proline and hydrohyproline utilization, GntR family): 2 of 3 genomes (Bcep1808_6574, Bamb_6120)
